# DOF_FAMILY

Organism: Arabidopsis thaliana
Source: PlantGSEA

Dof family

Genes (36):
AT1G21340, AT1G26790, AT1G28310, AT1G29160, AT1G47655, AT1G64620, AT1G69570, AT2G28510, AT2G28810, AT2G34140, AT3G52440, AT4G00940, AT4G24060, AT5G02460, AT5G65590, AT5G66940, ATDOF4.2, CDF1, CDF2, CDF3, DAG1, DAG2, DOF1, DOF2, DOF2.4,
DOF4.3, DOF4.4, DOF4.5, DOF4.7, DOF6, HCA2, OBP1, OBP2, OBP3, OBP4, TMO6

Collection: other
